# alpha-(p-Methoxyphenyl)-4-pyridineacrylic acid
KEGG compound C15120

Properties:
* Formula: C15H13NO3
* Exact mass: 255.0895
* Mol weight: 255.2686

Cross-references:
* PubChem: 17396117
* ChEBI: 79639
* NIKKAJI: J2.793.052B
